photosynthesis light reactions I (plastocyanin)

Organisms with evidence: Arabidopsis thaliana, Chlamydomonas reinhardtii
Source: PlantCyc 17.0

Identifier: PWY-101
Pathway class: Electron Transfer Chains; Photosynthesis
Part of: superpathway of photosynthetic hydrogen production
References: PMID 1885590, 15977059

Summary:
Photosynthesis is composed of two processes, the light reactions and the dark reactions. The light reactions take place in the two photosystems - photosystem I and photosystem II, where light energy is harvested and is used to power the transfer of electrons from water, via a series of electron donors and acceptors, to the final acceptor NADP+, which is reduced to NADPH. The NADPH generated by the light reactions is used for sugar synthesis in the dark reactions. The light reactions also generate a proton motive force across the thylakoid membrane, and the proton gradient is used to synthesize ATP. There are two general chemical reactions involved in the light reactions: water oxidation in photosystem II, and NADP reduction in photosystem I. Both of the photosystems are large multiprotein complexes contained within the thylakoid membranes of all types of plants, algae and cyanobacteria, and both photosystems capture the light by means of large antennae systems, consisting of chlorophylls and carotenoids. Photosystem II (PSII) utilizes solar energy for splitting water molecules, and transfers the electrons obtained from the water molecule via an electron transfer chain that ends with a plastoquinone. The excitation of the photosystem II reaction center (RC) via light absorption by chlorophylls in the antenna drives the transfer of a very high potential electron from the cluster of four chlorophylls bound to the D1- and D2-proteins (known as P680) to a pheophytin acceptor, resulting in a P680* radical. The radical transfers the electron to a firmly bound a plastoquinone (PQ) called QA, which transfers it to a second, not firmly bound PQ, called QB. When QB is fully reduced and protonated to PLASTOQUINOL-1 (PQH2) form, it diffuses from the QB-binding site into the lipid matrix of the membrane (for more information see photosystem II). The path between the two photosystems is not direct. The QB plastoquinone first transfers the electrons to a third complex, the plastoquinol--plastocyanin reductase (better known as the cytochrome b6f complex monomer), where the electrons are transferred to the protein plastocyanin. Finally plastocyanin travels to photosystem I, and delivers the electrons to one of its components, P700, which is located on the inside of the thylakoids (the lumen). photosystem I (PS I) catalyzes the light driven electron transfer from plastocyanin to a ferredoxin, which is on the stromal side of the membrane. As in photosystem II, photosystem I performs both light capturing and electron transfer. The light capturing is performed by the large antenna system that consists of 90 antenna chlorophylls and 22 carotenoids. The electron transport chain consists of six chlorophylls, two phylloquinones and three [4Fe-4S] iron-sulfur clusters. The electron transfer chain of PS I starts with P700, a heterodimer of a chlorophyll a and a chlorophyll a' (the C13 epimer of chlorophyll a). As in photosystem II, a high energy electron is removed from P700 after excitation by light, and that electron is transferred through the system. The role of the electron delivered from photosystem II by plastocyanin is to re-reduce P700. From P700 the electron is transferred stepwise to A (a chlorophyll a molecule), A0 (another chlorophyll a molecule), A1 (a phylloquinone molecule) and then through three 4Fe4S clusters, named FX, FA and FB. From the terminal 4Fe4S cluster, FB, the electron is transferred to the 2Fe2S cluster of a ferredoxin, which leaves photosystem I and transfers the electron to the ferredoxin-NADP oxidoreductase (EC 1.18.1.2), where NADP+ is finally reduced to NADPH. Under conditions of iron limitation, a flavodoxin may replace the ferredoxin [PMID 15977059]. Cyanobacterial PS I can exist in both trimeric and monomeric forms. The trimeric form has been shown to be the prominent oligomeric state at low light intensity. The monomeric unit of PSI from Synechococcus elongatus consists of 12 protein subunits, to which 127 cofactors are non-covalently bound. Some components of photosystem I and photosystem II in plants are different from those in photosynthetic microbes.

Reactions in order:
1. hν [cytosol] + 2 plastoquinone + 4 H+ [out] + 2 H2O [in] => 2 plastoquinol + 4 H+ [in] + dioxygen [in] (EC 1.10.3.9; PSII-RXN)
   enzyme: photosystem II [Arabidopsis thaliana], encoded by AT2G28800 + AT3G56650 + AT5G11450 + AT1G77090 + AT1G76450 + AT2G28605 + AT4G15510 + AT1G67740 + ATCG00690 + ATCG00020 + ATCG00270 + AT2G30570 + AT2G06520 + AT1G79040 + AT5G66570 + ATCG00680 + ATCG00280 + ATCG00580 + ATCG00710 + ATCG00080 + AT1G06680 + AT4G21280 + AT1G44575; located in chloroplast thylakoid; evidence: PMID 14871485, 10216153, 16593792, 7816811, 16669773. Note: Photosystem II (PSII) is a pigment protein complex in the thylakoid membrane of cyanobacteria and chloroplasts that drives electron transfer from water to plastoquinone with concommitant oxygen evolution. In higher plants, PSII consists of > 20 subunits, including both membrane integral and extrinsically associated proteins. The PSII reaction center complex is composed of the D1 and D2 proteins, the α and β subunits of cytochrome b559 and the Psbl protein, which is capable of of primary charge separation and subsequent electron transfer. The PSII core complex also contains the light-harvesting chlorophyll a binding proteins CP47 and CP43, the oxygen evolving 33 kD protein, and several low molecular mass proteins. CP47 and CP43 are closely associated with the PSII reaction center complex and are located on opposite sides of the complex. The functional form of PSII in the thylakoid membrane consists of the PSII core and the associated light-harvesting complex (LHC). In PSCII-LHCII supercomplexes, LHCII trimers consisting of Lhcb1 and Lhcb2 anchor to the PSII dimers. The minor antenna complex proteins CP29, CP26 and CP24 may serve as linker proteins between LHCII and PSII.
   enzyme: photosystem II [Chlamydomonas reinhardtii], encoded by CHLREDRAFT_205903 + CHLREDRAFT_184479 + CHLREDRAFT_205752 + CHLREDRAFT_184490 + CHLREDRAFT_184775 + CHLREDRAFT_191690 + CHLREDRAFT_195162 + CHLREDRAFT_184067 + CHLREDRAFT_185533 + CHLREDRAFT_184397; located in thylakoid membrane; evidence: PMID 11532446, 11722166, 18055604, 12163077, 21521792, 10588698. Note: The process of photosynthesis which is central to the presence of life on earth involves the interplay of several reactions. Chloroplasts are the pivotal organelles in this process and they are highly compartmentalized for this function which is mediated by three light dependet complexes. Photosystem I (PSI), photosystem II (PSII), and the cytochrome b6f complex are the three light-dependent complexes, located in the thylakoid membranes, a detailed network of flattened vesicles. Photosystem II is a water oxidizing multisubunit protein complex. A cluster of four manganese atoms bound to the lumenal surface of the complex catalyzes the water oxidizing reaction which is powered by solar energy. The Mn cluster is sequentially oxidized by P680 and a chlorophyll a molecule that acts as the primary electron donor, with pheophytin acting as the primary electron acceptor. All these redox active components of PSII are bound to the two structurally related proteins known as D1 and D2. Associated with the D1/D2 heterodimer are two chlorophyll proteins CP43 and CP47 and at least three extrinsic proteins that protect and optimize the activity of the Mn cluster. These proteins, cytochrome b559 and some other subunits make up the core complex.
   enzyme: plastoquinone oxidoreductase [Chlamydomonas reinhardtii], encoded by psbA (CHRECP057); located in thylakoid membrane, thylakoid lumen. Note: The chloroplast encoded psbA gene in Chlamydomonas reinhardtii expresses a 352 amino acid herbicide binding protein D1, that forms a heterodimer with psbB. D1 is one of the two reaction center proteins of PSII. It provides ligands for the Mn-cluster of the oxygen evolving complex. Herbicides such as atrazine bind to D1 and block electron transport. Together, the psbA/B heterodimer binds P680, the primary electron donor of PSII. They share a non-heme iron and each subunit binds additional chlorophylls and pheophytin.
2. a plastoquinol + 2 oxidized plastocyanin [in] + 2 H+ [out] => a plastoquinone + 4 H+ [in] + 2 reduced plastocyanin [in] (EC 7.1.1.6; PLASTOQUINOL--PLASTOCYANIN-REDUCTASE-RXN)
   enzyme: Cyt b6f [Chlamydomonas reinhardtii], gene not recorded (protein Cyt b₆f complex); evidence: PMID 14647374, 19067956. Note: Each monomeric cytochrome b6f complex is composed of four large subunits (cytochrome b6 (petB), subunit IV (petD), cytochrome f (petA), and the Rieske iron sulfur protein (ISP, PETC) and four small subunits (petG, L, M, and N). Three of this large subunits (petB, petD, and PETC) bind redox active prosthetic groups.
   enzyme: Rieske iron-sulfur subunit of the Cytochrome B6-F complex ,chloroplast precursor [Chlamydomonas reinhardtii], encoded by g11619.t1; evidence: PMID 8125984. Note: Rieske iron-sulfur subunit of the Cytochrome B6-F complex,chloroplast precursor gi:1717956 MapMan: 1.1.3 PS.lightreaction.cytochrome b6/f ProMEX peptides  Uniprot [PMID 18045787] annotation: UCRIA_CHLRE FUNCTION: Component of the cytochrome b6-f complex, which mediates electron transfer between photosystem II (PSII) and photosystem I (PSI), cyclic electron flow around PSI, and state transitions CATALYTIC ACTIVITY: Plastoquinol-1 + 2 oxidized plastocyanin = plastoquinone + 2 reduced plastocyanin COFACTOR: Binds 1 2Fe-2S cluster per subunit SUBUNIT: The 4 large subunits of the cytochrome b6-f complex are cytochrome b6, subunit IV (17 kDa polypeptide, petD), cytochrome f and the Rieske protein, while the 4 small subunits are petG, petL, petM and petN. The complex functions as a dimer SUBCELLULAR LOCATION: Plastid, chloroplast thylakoid membrane; Single-pass membrane protein. Note=The transmembrane helix obliquely spans the membrane in one monomer, and its extrinsic C- terminal domain is part of the other monomer MISCELLANEOUS: This protein is 1 of 2 subunits of the cytochrome b6-f complex that are encoded in the nucleus MISCELLANEOUS: The Rieske iron-sulfur protein is a high potential 2Fe-2S protein SIMILARITY: Contains 1 Rieske domain
3. hν [cytosol] + a reduced plastocyanin [in] + an oxidized ferredoxin [iron-sulfur] cluster [out] => an oxidized plastocyanin [in] + a reduced ferredoxin [iron-sulfur] cluster [out] (EC 1.97.1.12; RXN-15479)
   enzyme: ferredoxin oxidoreductase [Chlamydomonas reinhardtii], encoded by psaC (CHRECP067); located in thylakoid membrane; evidence: PMID 1712288, 8670852, 12417694, 8993322, 9463363, 10438510. Note: Photosystem I subunit VII. Apoprotein for the two 4Fe-4S centers FA and FB of photosystem I (PSI); essential for photochemical activity. FB is the terminal electron acceptor of PSI, donating electrons to ferredoxin. The C-terminus interacts with psaA/B/D and helps assemble the protein into the PSI complex. Required for binding of psaD and psaE to PSI. PSI is a plastocyanin/cytochrome c6-ferredoxin oxidoreductase, converting photonic excitation into a charge separation, which transfers an electron from the donor P700 chlorophyll pair to the spectroscopically characterized acceptors A0, A1, FX, FA and FB in turn.Binds 2 4Fe-4S clusters. Cluster 2 is most probably the spectroscopically characterized electron acceptor FA and cluster 1 is most probably FB. The eukaryotic PSI reaction center is composed of at least 11 subunits (By similarity). MapMan: 1.1.2.2 PS.lightreaction.photosystem I.PSI polypeptide subunits ProMEX peptides
   enzyme: photosystem I [Arabidopsis thaliana], encoded by AT1G08380 + G-668; located in chloroplast thylakoid; evidence: PMID 16401064, 10818090, 20413595, 21424877, 11687208, 10383406, 8534825, 9174349, 16679460, 20807881. Note: The function of PSI is to produce the NADPH necessary for the reduction of CO2 in the Calvin-Benson-Bassham cycle. PSI is a multiprotein complex of up to 15 core subunits and is trimeric in cyanobacteria. In algae and higher plants the PSI core is associated with the peripheral light-harvesting antenna complex I (LHCI) that together form the PSI-LHCI supercomplex. PSI is associated with cofactors, such as chlorophyll, a, β carotene, lipid and iron sulfur clusters. PSI uses solar energy to generate P700. P700 is the primary electron donor that catalyzes electron transfer from plastocyanin or cytochrome c6 to the intermediate electron acceptors A0, A1 and FX. This culminates in the transfer of an electron to NADP+ to form NADPH via ferredoxin and the associated oxidoreductase. P700 is a dimer of chlorophyll a and a' stabilized by PsaA and PsaB. This forms the reaction center (RC) at the core of PSI. PsaF and PsaN are involved in docking plastocyanin or cytochrome c6 to the PSI complex and for efficient electron transfer to P700+. Two 4[FeS] clusters (FA and FB), the terminal electron acceptors bind to peripheral subunit PsaC, which together with PsaD and PsaE forms the docking site for ferredoxin to the PSI complex on the stromal side. PsaG, PsaH, and PsaN are special to eukaryotes and are involved in binding the light harvesting polypeptides. Some newly characterized accessory proteins Inner membrane ALBINO3-like protein 1 and Inner membrane ALBINO3-like protein 2 are crucial in mediating LHC protein integration into the thylakoid membrane. Chaperone proteins that play a pivotal role in the stepwise integration of PSI subunits into a functional complex have recently been elucidated. These include chloroplast encoded Ycf4 and Ycf3, located in the thylakoid membrane that are required for a posttranslational step of PSI assembly.
   enzyme: photosystem I [Chlamydomonas reinhardtii], encoded by psaC (CHRECP067); located in chloroplast thylakoid membrane; evidence: PMID 17476261. Note: PS I is composed of 14 polypeptides: PsaA, B, C, D, E, F, G, H, I, J, K, L, N, and O. Of these, four (psaA, B, C, and J) are encoded by the chloroplast genome. The three of these form the core of the PS I, binding all of the electron cofactors. The psa A/B heterodimer comprises most of the mass of PS I, with seven membrane-inserted polsypeptides (PsaF, G, H, I, J, K, L) on the periphery. PSAG, H, and N are special to eukaryotes and involved in binding LHC polypeptides.
4. NADP+ [out] + H+ [out] + 2 reduced ferredoxin [iron-sulfur] cluster [out] <=> 2 oxidized ferredoxin [iron-sulfur] cluster [out] + NADPH [out] (EC 1.18.1.2; 1.18.1.2-RXN)
   no enzyme is linked to this step in the database

Genes (38): AT2G28800, AT3G56650, AT5G11450, AT1G77090, AT1G76450, AT2G28605, AT4G15510, AT1G67740, ATCG00690, ATCG00020, ATCG00270, AT2G30570, AT2G06520, AT1G79040, AT5G66570, ATCG00680, ATCG00280, ATCG00580, ATCG00710, ATCG00080, AT1G06680, AT4G21280, AT1G44575, CHLREDRAFT_205903, CHLREDRAFT_184479, CHLREDRAFT_205752, CHLREDRAFT_184490, CHLREDRAFT_184775, CHLREDRAFT_191690, CHLREDRAFT_195162, CHLREDRAFT_184067, CHLREDRAFT_185533, CHLREDRAFT_184397, psbA, g11619.t1, psaC, AT1G08380, G-668
